N-Ethylmaleimide (cpd01609) in ModelSEED biochemistry

formula C6H7NO2, charge 0, mass 125.0; SMILES CCN1C(=O)C=CC1=O; InChIKey HDFGOPSGAURCEO-UHFFFAOYSA-N

Synonyms: 1-ethyl-1H-pyrrole-2,5-dione; 1H-pyrrole-2,5-dione, 1-ethyl-; N-EM; Ethylmaleimide; NEM; ethylmaleimide; maleic acid N-ethylimide; maleimide, N-ethyl-

KEGG C02441; MetaCyc N-ETHYLMALEIMIDE; ChEBI 44485

Formed in:
- N-ethylsuccinimide => 2 H+ + N-Ethylmaleimide (rxn26099, EC 1.-.-.-)
Consumed in:
- N-Ethylmaleimide + G6889-MONOMER <=> CPLX0-7716 (rxn28719)
- NADPH + H+ + N-Ethylmaleimide <=> NADP + N-ethylsuccinimide (rxn43780)
- NADH + H+ + N-Ethylmaleimide <=> NAD + N-ethylsuccinimide (rxn50403)